Pathway figure: The suppressive effects of Crabp1 in adipogenesis and adipocyte hypertrophy
Paper: Cellular retinoic acid binding protein 1 protects mice from high fat diet-induced obesity by decreasing adipocyte hypertrophy. Yi-Wei Lin, et al. Int J Obes (Lond). :10.1038/s41366-019-0379-z. PMC6891142, F4
Possible Homo sapiens genes, matched automatically to the figure's text: CRABP1, CTNNB1, CEBPA, IGF1R, IGF1, CEBPB, IRS2, IRS1
Possible Mus musculus genes, matched automatically to the figure's text: Crabp1, Ctnnb1, Cebpa, Cebpb, Irs2, Irs1

Caption: Pharmacological concentrations of RA (high conc.) inhibit adipocyte adipogenesis through β-catenin pathway to dampen CEBPβ activities. On the other hand, physiological concentrations of RA (low conc.) activate ERK1/2 signaling, promoting CEBPβ activities to trigger adipocyte adipogenesis and hypertrophy. Crabp1 binds RA to reduce free RA availability, thereby dampening ERK1/2 activation and leading to decreased adipogenic signaling. Deleting Crabp1 in CKO would increase RA available to tissues, resulting in enhanced ERK1/2 signaling and its downstream adipogenic signaling. This increases animals’ vulnerability to diet-induced obesity. According to this model, Crabp1 protects mice from developing obesity by reducing the adipogenesis and adipocyte hypertrophy.
